# neryl diphosphate diphosphatase
KEGG ortholog K24668
Symbol: NES
EC: 3.1.7.13

## Functional classification
- KEGG Orthology (KO) > Not Included in Pathway or Brite > Unclassified: metabolism > Enzymes with EC numbers
- Enzymes > 3. Hydrolases > 3.1  Acting on ester bonds > 3.1.7  Diphosphoric-monoester hydrolases > 3.1.7.13  neryl diphosphate diphosphatase

## References
- Zhang M et al. Identification and characterization of a novel monoterpene synthase from soybean restricted to neryl diphosphate precursor. PLoS One 8:e75972 (2013) PMID:24124526
